Organism: Saccharomyces cerevisiae S288C
EC: 2.1.1.205
Location: Cytoplasm
General function: Involved in methyltransferase activity
Specific function: Methylates the 2'-O-ribose of nucleotides at positions 32 and 34 of the tRNA anticodon loop

Metabolites
S-Adenosylhomocysteine; S-Adenosylmethionine

Gene Ontology
Function: nucleic acid binding; catalytic activity; transferase activity; transferase activity, transferring one-carbon groups; methyltransferase activity; binding
Process: cellular macromolecule metabolic process; RNA metabolic process; ncRNA metabolic process; one-carbon metabolic process; methylation; rRNA metabolic process; rRNA processing; rRNA modification; metabolic process; rRNA methylation; macromolecule metabolic process; cellular metabolic process

References
PMID 7813418, PMID 11927565, PMID 14562095, PMID 14562106

Protein: tRNA (uridine-2'-O-)-methyltransferase TRM7 (TRM7, YBR061C, UniProt P38238)